Zeinoxanthin (cpd05497) in ModelSEED biochemistry

formula C40H56O, charge 0, mass 552.0; SMILES CC1=CCCC(C)(C)[C@H]1/C=C/C(C)=C/C=C/C(C)=C/C=C/C=C(C)/C=C/C=C(C)/C=C/C1=C(C)C[C@@H](O)CC1(C)C; InChIKey NBZANZVJRKXVBH-NHWXEJKLSA-N

Synonyms: (3R,6'R)-beta,epsilon-Caroten-3-ol; (3R,6'R)-beta,epsilon-caroten-3-ol; 3-Hydroxy-alpha-carotene; 3-hydroxy-alpha-carotene; beta,epsilon-carotene-3-ol

KEGG C08590; MetaCyc CPD-5661; ChEBI 65244; BiGG crpxan, zxan

Formed in:
- alpha-Carotene => Zeinoxanthin (rxn07361, EC 1.14.13.-, 1.14.13.129)
- NADPH + O2 + H+ + alpha-Carotene => H2O + NADP + Zeinoxanthin (rxn24123, EC 1.14.13.129, 1.14.99.-)
- NADPH + O2 + alpha-Carotene => NADP + Zeinoxanthin (rxn30861)
- NADH + O2 + H+ + alpha-Carotene => H2O + NAD + Zeinoxanthin (rxn39817)
Consumed in:
- Zeinoxanthin => Lutein (rxn07362, EC 1.14.99.45)
- NADPH + O2 + H+ + Zeinoxanthin => H2O + NADP + Lutein (rxn24124, EC 1.14.99.45)
- NADPH + O2 + Zeinoxanthin => NADP + Lutein (rxn30862)
- O2 + Zeinoxanthin + AH2 <=> H2O + Lutein + A (rxn39818)
- O2 + Zeinoxanthin + Reduced flavin <=> H2O + H+ + Lutein + Flavin (rxn42299)
- O2 + Zeinoxanthin + reduced [NADPH--hemoprotein reductase] <=> H2O + H+ + Lutein + oxidized [NADPH--hemoprotein reductase] (rxn54277)